Pathway: NAD(+) biosynthesis
Organism: Clostridium perfringens (strain 13 / Type A)

Class: Cofactor biosynthesis

Sub-pathway: deamido-NAD(+) from nicotinate D-ribonucleotide
Step 1 of 1: Probable nicotinate-nucleotide adenylyltransferase, gene nadD (CPE2125), UniProt Q8XIJ4, EC 2.7.7.18
  nicotinate beta-D-ribonucleotide + ATP + H(+) = deamido-NAD(+) + diphosphate [RHEA:22860]
  Evidence for the pathway: by sequence model

Sub-pathway: iminoaspartate from L-aspartate (oxidase route)
Step 1 of 1: L-aspartate oxidase, gene nadB (CPE0395), UniProt Q8XNE2, EC 1.4.3.16
  L-aspartate + O2 => iminosuccinate + H2O2 [RHEA:25876]
  Cofactors: FAD
  Location: Cytoplasm
  Function: Catalyzes the oxidation of L-aspartate to iminoaspartate, the first step in the de novo biosynthesis of NAD(+).
  Evidence for the pathway: by similarity

Sub-pathway: quinolinate from iminoaspartate
Step 1 of 1: Quinolinate synthase, gene nadA (CPE0394), UniProt Q8XNE3, EC 2.5.1.72
  iminosuccinate + dihydroxyacetone phosphate => quinolinate + phosphate + 2 H2O + H(+) [RHEA:25888]
  Cofactors: [4Fe-4S] cluster
  Location: Cytoplasm
  Function: Catalyzes the condensation of iminoaspartate with dihydroxyacetone phosphate to form quinolinate.
  Evidence for the pathway: by sequence model
